Aadat (MGI:MGI:1345167)
GO-CAM causal activity model. Organism: Mus musculus.

Other statements:
- Aadat (located in mitochondrion (part of brain)) [high throughput direct assay: PMID 14651853]
- Aadat (located in mitochondrion (part of heart)) [high throughput direct assay: PMID 14651853]
- Aadat (located in mitochondrion (part of liver)) [high throughput direct assay: PMID 14651853]
- Aadat (located in mitochondrion (part of metanephros)) [high throughput direct assay: PMID 14651853]
- Aadat (located in mitochondrion) [high throughput direct assay: PMID 18614015]